Reaction: L-arogenate:2-oxoglutarate aminotransferase
KEGG reaction R01731

Equation:
Oxaloacetate + L-Arogenate <=> L-Aspartate + Prephenate

Compounds:
* Oxaloacetate (C00036, C4H4O5)
* L-Aspartate (C00049, C4H7NO4)
* Prephenate (C00254, C10H10O6)
* L-Arogenate (C00826, C10H13NO5)

Substrate-product pairs:
* Oxaloacetate / L-Aspartate (RC00006)
* Prephenate / L-Arogenate (RC00006)

Pathways:
* Phenylalanine, tyrosine and tryptophan biosynthesis (map00400)
* Metabolic pathways (map01100)
* Biosynthesis of secondary metabolites (map01110)
* Biosynthesis of amino acids (map01230)

Modules:
* Tyrosine biosynthesis, chorismate => arogenate => tyrosine (M00040)
* Phenylalanine biosynthesis, chorismate => arogenate => phenylalanine (M00910)

Enzymes:
* aromatic-amino-acid transaminase (EC 2.6.1.57)
* aspartate---prephenate aminotransferase (EC 2.6.1.78)

Orthologs:
* aromatic-amino-acid transaminase (tyrB, K00832): E. coli tyrB
* bifunctional aspartate aminotransferase and glutamate/aspartate-prephenate aminotransferase (PAT, AAT, K15849): Arabidopsis AAT

Cross-references:
* RHEA: 20448
